FBP1 (SGD:S000004369)
Organism: Saccharomyces cerevisiae S288C
Type: Gene Ontology causal activity model

Annotated activities:
- FBP1 has fructose 1,6-bisphosphate 1-phosphatase activity [PMID 6304022]
- FBP1 acts in gluconeogenesis [PMID 6321183]
- FBP1 acts in reactive oxygen species metabolic process [PMID 16199065]
Other statements:
- FBP1 (located in cytosol) [PMID 196563]
- FBP1 (located in periplasmic space) [PMID 22833678]